MNXR183524: 4alpha-methylsterol monooxygenase

Reaction: 4,4-dimethyl-5alpha-cholest-8-en-3beta-ol + 6 FERROCYTOCHROME-B5 + 3 O2 = 4alpha-carboxy-4beta-methyl-5alpha-cholest-8-en-3beta-ol + 6 FERRICYTOCHROME-B5 + 4 H2O
Not balanced or not checked.
Compounds:
- 4,4-dimethyl-5alpha-cholest-8-en-3beta-ol (MNXM5534; chebi:87044), C29H50O, charge 0, SMILES CC(C)CCC[C@@H](C)[C@H]1CC[C@H]2C3=C(CC[C@]12C)[C@@]1(C)CC[C@H](O)C(C)(C)[C@@H]1CC3
- FERROCYTOCHROME-B5 (MNXM726613; seedM:cpd27031), C34H30FeN4O4*, charge -2, SMILES [*][Fe-2]123N4C5=CC6=C(C=C)C(C)=C(C=C7C(C)=C(CCC(=O)[O-])C(=[N+]71)[CH+]C1=C(CCC(=O)[O-])C(C)=C(C=C4C(C=C)=C5C)N12)N63
- O2 (MNXM735438; chebi:15379), O2, charge 0, SMILES O=O
- 4alpha-carboxy-4beta-methyl-5alpha-cholest-8-en-3beta-ol (MNXM726067; chebi:87047), C29H47O3, charge -1, SMILES CC(C)CCC[C@@H](C)[C@H]1CC[C@H]2C3=C(CC[C@]12C)[C@@]1(C)CC[C@H](O)[C@@](C)(C(=O)[O-])[C@@H]1CC3
- FERRICYTOCHROME-B5 (MNXM726595; seedM:cpd27029), C34H30FeN4O4*, charge -1, SMILES [*][Fe-]123N4C5=CC6=C(C=C)C(C)=C(C=C7C(C)=C(CCC(=O)[O-])C(=[N+]71)[CH+]C1=C(CCC(=O)[O-])C(C)=C(C=C4C(C=C)=C5C)N12)N63
- H2O (WATER; mnx:WATER), H2O, charge 0, SMILES [H]O[H]
EC numbers: 1.14.18.9 (4alpha-methylsterol monooxygenase)

The same reaction in each source database:
- ModelSEED rxn40517: 3 O2 + 5 H+ + 4,4-Dimethyl-5alpha-cholesta-8-en-3beta-ol + 6 FERROCYTOCHROME-B5 = 4 H2O + 4alpha-carboxy-4beta-methyl-5alpha-cholesta-8-en-3beta-ol + 6 FERRICYTOCHROME-B5
